Protein: NPHS1 (NPHS1 adhesion molecule, nephrin)
Species: Homo sapiens
Database: PhosphoSitePlus regulatory sites
Protein type: Cell adhesion; Immunoglobulin superfamily; Membrane protein, integral
UniProt: O60500

Modified sites with a known effect (5):
- T1120 phosphorylation: EYEESQWtGERDTQS | function: molecular association, regulation | protein binding: ARRB2 (induced) | note: PICK1 and PKCa are also in this complex | PMID 21321125
- T1125 phosphorylation: QWTGERDtQSSTVST | function: molecular association, regulation | protein binding: ARRB2 (induced) | note: PICK1 and PKCa are also in this complex | PMID 21321125
- Y1176 phosphorylation: MAFPGHLyDEVERTY | function: intracellular localization | process: endocytosis, induced; exocytosis, induced; cell adhesion, induced; cytoskeletal reorganization | PMID 22718751; 36822326
- Y1193 phosphorylation: SGAWGPLyDEVQMGP | function: molecular association, regulation; intracellular localization | process: endocytosis, induced; exocytosis, induced; cell adhesion, induced; cytoskeletal reorganization; transcription, induced; endocytosis, inhibited | protein binding: NPHS2 (induced); ARRB2 (disrupted) | PMID 16968782; 22718751; 36822326
- Y1217 phosphorylation: YQDPRGIyDQVAGDL | function: protein degradation; intracellular localization | process: endocytosis, induced; exocytosis, induced; cell adhesion, induced; cytoskeletal reorganization; translation, inhibited | PMID 19882202; 22718751; 25404734
